Acetaminophen (part 20 of 20)
Mus musculus, Comparative Toxicogenomics Database, MeSH D000082

- BAY 60-6583 inhibits the reaction [Acetaminophen results in increased positive regulation of mitochondrial membrane permeability involved in apoptotic process], in Liver (PMID 35292334)
- BAY 60-6583 inhibits the reaction [[Acetaminophen results in increased positive regulation of mitochondrial membrane permeability involved in apoptotic process] which results in decreased protein localization to mitochondrion], in Liver (PMID 35292334)
- BAY 60-6583 inhibits the reaction [[[Acetaminophen results in increased positive regulation of mitochondrial membrane permeability involved in apoptotic process] which results in decreased protein localization to mitochondrion] which affects the localization of AIFM1 protein], in Liver (PMID 35292334)
- BAY 60-6583 inhibits the reaction [[[Acetaminophen results in increased positive regulation of mitochondrial membrane permeability involved in apoptotic process] which results in decreased protein localization to mitochondrion] which affects the localization of DIABLO protein], in Liver (PMID 35292334)
- Acetaminophen results in increased positive regulation of monocyte chemotaxis, in Liver, Monocytes (PMID 35292334)
- BAY 60-6583 inhibits the reaction [Acetaminophen results in increased positive regulation of monocyte chemotaxis], in Liver, Monocytes (PMID 35292334)
- 4-(4-(3-(pyridin-2-yl)-1H-pyrazol-4-yl)pyridin-2-yl)-N-(tetrahydro-2H-pyran-4-yl)benzamide inhibits the reaction [Acetaminophen results in increased positive regulation of necrotic cell death], in Liver, Hepatocytes (PMID 31132129)
- Acetaminophen affects positive regulation of necrotic cell death, in Hepatocytes (PMID 23333575)
- Acetaminophen affects positive regulation of necrotic cell death, in Liver (PMID 22319198)
- Acetaminophen results in increased positive regulation of necrotic cell death, in Liver, Hepatocytes (PMID 29355602, 31132129, 34668565)
- Acetaminophen results in increased positive regulation of necrotic cell death, in Liver (PMID 30903181, 32315716, 38042273)
- Acetylcysteine inhibits the reaction [Acetaminophen results in increased positive regulation of necrotic cell death], in Liver (PMID 38042273)
- cobra venom factor inhibits the reaction [Acetaminophen affects positive regulation of necrotic cell death], in Liver (PMID 22319198)
- coenzyme Q10 inhibits the reaction [Acetaminophen results in increased positive regulation of necrotic cell death], in Liver, Hepatocytes (PMID 34668565)
- Fomepizole inhibits the reaction [Acetaminophen results in increased positive regulation of necrotic cell death], in Liver (PMID 30903181, 38042273)
- magnolin affects the reaction [Acetaminophen results in increased positive regulation of necrotic cell death], in Liver (PMID 39952301)
- [MLKL gene mutant form results in increased susceptibility to Acetaminophen] which results in increased positive regulation of necrotic cell death, in Liver (PMID 39985503)
- NFE2L2 gene mutant form promotes the reaction [Acetaminophen results in increased positive regulation of necrotic cell death], in Liver, Hepatocytes (PMID 29355602)
- SLC10A1 protein promotes the reaction [Acetaminophen results in increased positive regulation of necrotic cell death], in Liver (PMID 39947258)
- Acetaminophen affects positive regulation of neurotrophin TRK receptor signaling pathway, in Liver (PMID 23472850)
- 3-(4-hydroxyphenyl)-4,5-dihydro-5-isoxazoleacetic acid methyl ester inhibits the reaction [Acetaminophen results in increased positive regulation of neutrophil chemotaxis], in Liver (PMID 33370591)
- Acetaminophen results in increased positive regulation of neutrophil chemotaxis, in Liver (PMID 33370591)
- Acetaminophen results in increased positive regulation of neutrophil chemotaxis, in Liver, Neutrophils (PMID 35292334)
- BAY 60-6583 inhibits the reaction [Acetaminophen results in increased positive regulation of neutrophil chemotaxis], in Liver, Neutrophils (PMID 35292334)
- Acetaminophen results in increased positive regulation of NIK/NF-kappaB signaling, in Liver (PMID 27866976)
- [Acetaminophen results in increased positive regulation of NIK/NF-kappaB signaling] which affects the localization of RELA protein, in Liver (PMID 27866976)
- Rosiglitazone inhibits the reaction [Acetaminophen results in increased positive regulation of NIK/NF-kappaB signaling], in Liver (PMID 27866976)
- Rosiglitazone inhibits the reaction [[Acetaminophen results in increased positive regulation of NIK/NF-kappaB signaling] which affects the localization of RELA protein], in Liver (PMID 27866976)
- Acetaminophen affects positive regulation of phosphatidylinositol 3-kinase signaling, in Liver (PMID 23472850)
- Acetaminophen results in increased positive regulation of protein homooligomerization, in Liver, Hepatocytes, Cells, Cultured (PMID 34401974)
- [Acetaminophen results in increased positive regulation of protein homooligomerization] which results in increased activity of VDAC1 protein, in Liver, Hepatocytes, Cells, Cultured (PMID 34401974)
- Membrane Transport Modulators inhibits the reaction [Acetaminophen results in increased positive regulation of protein homooligomerization], in Liver, Hepatocytes, Cells, Cultured (PMID 34401974)
- Membrane Transport Modulators inhibits the reaction [[Acetaminophen results in increased positive regulation of protein homooligomerization] which results in increased activity of VDAC1 protein], in Liver, Hepatocytes, Cells, Cultured (PMID 34401974)
- Acetaminophen results in increased positive regulation of protein import into nucleus, in Liver (PMID 29355602, 29540258)
- [Acetaminophen results in increased positive regulation of protein import into nucleus] which affects the localization of NFE2L2 protein, in Liver (PMID 29355602)
- [Acetaminophen results in increased positive regulation of protein import into nucleus] which affects the localization of PARP1 protein, in Liver (PMID 29540258)
- andrographolide promotes the reaction [Acetaminophen results in increased positive regulation of protein import into nucleus], in Liver (PMID 29355602)
- andrographolide promotes the reaction [[Acetaminophen results in increased positive regulation of protein import into nucleus] which affects the localization of NFE2L2 protein], in Liver (PMID 29355602)
- Acetaminophen affects positive regulation of protein kinase B signaling, in Liver (PMID 23472850)
- Acetaminophen results in increased positive regulation of protein targeting to mitochondrion, in Liver (PMID 27002509)
- [Acetaminophen results in increased positive regulation of protein targeting to mitochondrion] which affects the localization of BAX protein, in Liver (PMID 27002509)
- [Acetaminophen results in increased positive regulation of protein targeting to mitochondrion] which affects the localization of MAPK8 protein modified form, in Liver (PMID 27002509)
- [Acetaminophen results in increased positive regulation of protein targeting to mitochondrion] which affects the localization of MAPK9 protein modified form, in Liver (PMID 27002509)
- MitoTEMPO inhibits the reaction [Acetaminophen results in increased positive regulation of protein targeting to mitochondrion], in Liver (PMID 27002509)
- MitoTEMPO inhibits the reaction [[Acetaminophen results in increased positive regulation of protein targeting to mitochondrion] which affects the localization of BAX protein], in Liver (PMID 27002509)
- Acetaminophen results in increased positive regulation of reactive oxygen species biosynthetic process, in Liver, Hepatocytes (PMID 25818464)
- Acetaminophen results in increased positive regulation of reactive oxygen species biosynthetic process, in Liver, Hepatocytes, Cell Line (PMID 37517432)
- Acetaminophen results in increased positive regulation of reactive oxygen species biosynthetic process, in Liver (PMID 29136249, 29355602, 35166444)
- Acetaminophen results in increased positive regulation of reactive oxygen species biosynthetic process, in Hepatocytes, Cell Line, Tumor, Cytoplasm (PMID 34401974)
- Acetaminophen results in increased positive regulation of reactive oxygen species biosynthetic process, in Hepatocytes, Cell Line, Tumor, Mitochondria (PMID 34401974)
- Acetylcarnitine inhibits the reaction [Acetaminophen results in increased positive regulation of reactive oxygen species biosynthetic process], in Liver (PMID 26265018)
- andrographolide inhibits the reaction [Acetaminophen results in increased positive regulation of reactive oxygen species biosynthetic process], in Liver (PMID 29355602)
- Chlorogenic Acid inhibits the reaction [Acetaminophen results in increased positive regulation of reactive oxygen species biosynthetic process], in Liver (PMID 29136249)
- ferrostatin-1 inhibits the reaction [Acetaminophen results in increased positive regulation of reactive oxygen species biosynthetic process], in Hepatocytes, Cell Line, Tumor, Cytoplasm (PMID 34401974)
- ferrostatin-1 inhibits the reaction [Acetaminophen results in increased positive regulation of reactive oxygen species biosynthetic process], in Hepatocytes, Cell Line, Tumor, Mitochondria (PMID 34401974)
- Membrane Transport Modulators inhibits the reaction [Acetaminophen results in increased positive regulation of reactive oxygen species biosynthetic process], in Hepatocytes, Cell Line, Tumor, Cytoplasm (PMID 34401974)
- Membrane Transport Modulators inhibits the reaction [Acetaminophen results in increased positive regulation of reactive oxygen species biosynthetic process], in Hepatocytes, Cell Line, Tumor, Mitochondria (PMID 34401974)
- NFE2L2 gene mutant form inhibits the reaction [andrographolide inhibits the reaction [Acetaminophen results in increased positive regulation of reactive oxygen species biosynthetic process]], in Liver (PMID 29355602)
- sulforaphane inhibits the reaction [Acetaminophen results in increased positive regulation of reactive oxygen species biosynthetic process], in Liver, Hepatocytes (PMID 25818464)
- tangeretin inhibits the reaction [Acetaminophen results in increased positive regulation of reactive oxygen species biosynthetic process], in Liver, Hepatocytes, Cell Line (PMID 37517432)
- tangeretin metabolite inhibits the reaction [Acetaminophen results in increased positive regulation of reactive oxygen species biosynthetic process], in Liver, Hepatocytes, Cell Line (PMID 37517432)
- [FAS protein affects the reaction [Acetaminophen affects the chemical synthesis of Glutathione]] which affects positive regulation of response to reactive oxygen species, in Liver (PMID 23628456)
- Acetaminophen results in increased positive regulation of superoxide anion generation, in Hepatocytes, Mitochondria (PMID 33290831)
- Acetaminophen results in decreased positive regulation of superoxide dismutase activity, in Liver (PMID 26265018, 27161652)
- Acetylcarnitine inhibits the reaction [Acetaminophen results in decreased positive regulation of superoxide dismutase activity], in Liver (PMID 26265018)
- Biflavonoids inhibits the reaction [Acetaminophen results in decreased positive regulation of superoxide dismutase activity], in Liver (PMID 27161652)
- Acetaminophen affects progesterone metabolic process, in Serum (PMID 39032760)
- [Acetaminophen affects progesterone metabolic process] which results in decreased abundance of Progesterone, in Serum (PMID 39032760)
- Acetaminophen results in increased prostaglandin biosynthetic process, in Liver (PMID 31444509)
- [Acetaminophen results in increased prostaglandin biosynthetic process] which results in increased abundance of Dinoprostone, in Liver (PMID 31444509)
- Acetaminophen results in increased protein localization to mitochondrion, in Mitochondria, Liver (PMID 33290831)
- Acetaminophen results in increased protein localization to mitochondrion, in Liver (PMID 35292334)
- [Acetaminophen results in increased protein localization to mitochondrion] which affects the localization of MAPK8 protein, in Liver (PMID 35292334)
- [Acetaminophen results in increased protein localization to mitochondrion] which affects the localization of MAPK8 protein modified form, in Mitochondria, Liver (PMID 33290831)
- [Acetaminophen results in increased protein localization to mitochondrion] which affects the localization of MAPK9 protein, in Liver (PMID 35292334)
- [Acetaminophen results in increased protein localization to mitochondrion] which affects the localization of MAPK9 protein modified form, in Mitochondria, Liver (PMID 33290831)
- Acetaminophen promotes the reaction [4-hydroxy-2-nonenal results in increased protein modification process], in Liver, Hepatocytes (PMID 34401974)
- Acetaminophen results in increased protein modification process, in Liver (PMID 26772156, 28286204, 28687253)
- Acetaminophen results in increased protein modification process, in Serum (PMID 30447259)
- Acetaminophen results in increased protein modification process, in Liver, Hepatocytes, Cells, Cultured (PMID 30447259)
- Acetaminophen results in increased protein modification process, in Mitochondria, Liver (PMID 33290831)
- Acetaminophen results in increased protein modification process, in Liver, Cytosol (PMID 33290831)
- Acetaminophen results in increased protein modification process, in Liver, Mitochondria (PMID 33458793)
- Acetaminophen results in increased protein modification process, in Plasma (PMID 33458793)
- [Acetaminophen results in increased protein modification process] which results in increased abundance of acetaminophen cysteine, in Liver (PMID 28687253, 33458793)
- [Acetaminophen results in increased protein modification process] which results in increased abundance of acetaminophen cysteine, in Liver, Mitochondria (PMID 33458793)
- [Acetaminophen results in increased protein modification process] which results in increased abundance of acetaminophen cysteine, in Plasma (PMID 33458793)
- EGR1 protein affects the reaction [Acetaminophen results in increased protein modification process], in Liver (PMID 28286204)
- hyperoside inhibits the reaction [Acetaminophen results in increased protein modification process], in Liver (PMID 26772156)
- leupeptin promotes the reaction [[Acetaminophen results in increased protein modification process] which results in increased abundance of acetaminophen cysteine], in Liver (PMID 33458793)
- leupeptin promotes the reaction [[Acetaminophen results in increased protein modification process] which results in increased abundance of acetaminophen cysteine], in Liver, Mitochondria (PMID 33458793)
- leupeptin promotes the reaction [[Acetaminophen results in increased protein modification process] which results in increased abundance of acetaminophen cysteine], in Plasma (PMID 33458793)
- Membrane Transport Modulators inhibits the reaction [Acetaminophen promotes the reaction [4-hydroxy-2-nonenal results in increased protein modification process]], in Liver, Hepatocytes (PMID 34401974)
- PANX1 gene mutant form inhibits the reaction [Acetaminophen results in increased protein modification process], in Liver (PMID 29246445)
- Acetaminophen results in increased protein O-GlcNAcylation via threonine, in Liver (PMID 29325178)
- OGT gene mutant form inhibits the reaction [Acetaminophen results in increased protein O-GlcNAcylation via threonine], in Liver (PMID 29325178)
- thiamet G promotes the reaction [Acetaminophen results in increased protein O-GlcNAcylation via threonine], in Liver (PMID 29325178)
- Acetaminophen results in increased protein oxidation, in Liver (PMID 27161652, 29697884, 29943110)
- Biflavonoids inhibits the reaction [Acetaminophen results in increased protein oxidation], in Liver (PMID 27161652)
- GADD45B protein affects the reaction [NR0B2 protein affects the reaction [Acetaminophen results in increased protein oxidation]], in Liver (PMID 29943110)
- lophirone B inhibits the reaction [Acetaminophen results in increased protein oxidation], in Liver (PMID 29697884)
- lophirone C inhibits the reaction [Acetaminophen results in increased protein oxidation], in Liver (PMID 29697884)
- NR0B2 protein affects the reaction [Acetaminophen results in increased protein oxidation], in Liver (PMID 29943110)
- Acetaminophen results in increased reactive nitrogen species metabolic process, in Liver (PMID 28209544)
- SESN2 protein inhibits the reaction [Acetaminophen results in increased reactive nitrogen species metabolic process], in Liver (PMID 28209544)
- Acetaminophen results in increased reactive oxygen species biosynthetic process, in Liver (PMID 27900802, 28209544, 30423402)
- Acetylcysteine inhibits the reaction [Acetaminophen results in increased reactive oxygen species biosynthetic process], in Liver (PMID 30423402)
- carfilzomib inhibits the reaction [Acetaminophen results in increased reactive oxygen species biosynthetic process], in Liver (PMID 27900802)
- Curcumin inhibits the reaction [Acetaminophen results in increased reactive oxygen species biosynthetic process], in Liver (PMID 30423402)
- Curcumin metabolite inhibits the reaction [Acetaminophen results in increased reactive oxygen species biosynthetic process], in Liver (PMID 30423402)
- SESN2 protein inhibits the reaction [Acetaminophen results in increased reactive oxygen species biosynthetic process], in Liver (PMID 28209544)
- tetrahydrocurcumin inhibits the reaction [Acetaminophen results in increased reactive oxygen species biosynthetic process], in Liver (PMID 30423402)
- 1-aminobenzotriazole inhibits the reaction [[Acetaminophen results in increased reactive oxygen species metabolic process] which results in increased abundance of Reactive Oxygen Species], in Spleen (PMID 38825056)
- Acetaminophen affects reactive oxygen species metabolic process, in Liver (PMID 33271250, 34890640)
- Acetaminophen affects reactive oxygen species metabolic process, in Hepatocytes, Mitochondria (PMID 37046119)
- [Acetaminophen affects reactive oxygen species metabolic process] which results in increased abundance of Reactive Oxygen Species, in Liver (PMID 33271250, 34890640)
- [Acetaminophen affects reactive oxygen species metabolic process] which results in increased abundance of Reactive Oxygen Species, in Hepatocytes, Mitochondria (PMID 37046119)
- Acetaminophen results in increased reactive oxygen species metabolic process, in Spleen (PMID 38825056)
- Acetaminophen results in increased reactive oxygen species metabolic process, in Hepatocytes, Cell Line, Transformed (PMID 39827450)
- [Acetaminophen results in increased reactive oxygen species metabolic process] which results in increased abundance of Reactive Oxygen Species, in Spleen (PMID 38825056)
- [Acetaminophen results in increased reactive oxygen species metabolic process] which results in increased abundance of Reactive Oxygen Species, in Hepatocytes, Cell Line, Transformed (PMID 39827450)
- Clodronic Acid inhibits the reaction [[Acetaminophen results in increased reactive oxygen species metabolic process] which results in increased abundance of Reactive Oxygen Species], in Spleen (PMID 38825056)
- coenzyme Q10 inhibits the reaction [[Acetaminophen affects reactive oxygen species metabolic process] which results in increased abundance of Reactive Oxygen Species], in Liver (PMID 33271250)
- [NQO1 gene mutant form results in increased susceptibility to Acetaminophen] which results in increased reactive oxygen species metabolic process, in Liver (PMID 25224400)
- [NQO1 gene mutant form results in increased susceptibility to Acetaminophen] which results in increased reactive oxygen species metabolic process, in Hepatocytes, Cells, Cultured (PMID 25224400)
- P2RX1 protein affects the reaction [[Acetaminophen affects reactive oxygen species metabolic process] which results in increased abundance of Reactive Oxygen Species], in Hepatocytes, Mitochondria (PMID 37046119)
- vadimezan affects the reaction [P2RX1 protein affects the reaction [[Acetaminophen affects reactive oxygen species metabolic process] which results in increased abundance of Reactive Oxygen Species]], in Hepatocytes, Mitochondria (PMID 37046119)
- [BMAL1 gene mutant form results in decreased regulation of circadian rhythm] which results in decreased susceptibility to Acetaminophen (PMID 25238856)
- [CLOCK gene mutant form results in decreased regulation of circadian rhythm] which results in decreased susceptibility to Acetaminophen, in Liver (PMID 25238856)
- Acetaminophen affects regulation of circulating fibrinogen levels, in Plasma (PMID 22507835)
- Acetaminophen results in increased regulation of macrophage activation, in Liver, Kupffer Cells (PMID 35292334)
- BAY 60-6583 inhibits the reaction [Acetaminophen results in increased regulation of macrophage activation], in Liver, Kupffer Cells (PMID 35292334)
- Acetaminophen affects regulation of mitochondrial membrane potential, in Hepatocytes (PMID 27773698)
- Acetaminophen affects regulation of mitochondrial membrane potential, in Hepatocytes, Cells, Cultured (PMID 25752611)
- Acetaminophen results in decreased regulation of mitochondrial membrane potential, in Hepatocytes, Cells, Cultured (PMID 15486922)
- Cyclosporine affects the reaction [Acetaminophen results in decreased regulation of mitochondrial membrane potential], in Hepatocytes, Cells, Cultured (PMID 15486922)
- Acetaminophen affects regulation of Notch signaling pathway, in Embryo, Mammalian, Ovary (PMID 38657942)
- Acetaminophen results in increased regulation of organ growth, in Liver (PMID 3973835)
- Acetaminophen affects response to oxidative stress (PMID 23333575)
- Acetaminophen results in increased response to oxidative stress, in Hepatocytes (PMID 18047802)
- Cajanus cajan extract inhibits the reaction [Acetaminophen results in increased response to oxidative stress], in Hepatocytes (PMID 18047802)
- [FAS protein affects the susceptibility to Acetaminophen] which affects response to oxidative stress, in Liver (PMID 23628456)
- Genistein inhibits the reaction [Acetaminophen affects response to oxidative stress] (PMID 23333575)
- Acetaminophen affects response to paracetamol, in Liver (PMID 29739258)
- [Acetaminophen affects response to paracetamol] which results in increased abundance of 3-(glutathion-S-yl)acetaminophen, in Liver (PMID 29739258)
- [Acetaminophen affects response to paracetamol] which results in increased abundance of acetaminophen-cysteine conjugate, in Liver (PMID 29739258)
- [Acetaminophen affects response to paracetamol] which results in increased abundance of acetaminophen glucuronide, in Liver (PMID 29739258)
- [Acetaminophen affects response to paracetamol] which results in increased abundance of acetaminophen sulfate ester, in Liver (PMID 29739258)
- Acetaminophen results in increased response to paracetamol, in Liver (PMID 29325178)
- Fomepizole inhibits the reaction [[Acetaminophen affects response to paracetamol] which results in increased abundance of 3-(glutathion-S-yl)acetaminophen], in Liver (PMID 29739258)
- Fomepizole inhibits the reaction [[Acetaminophen affects response to paracetamol] which results in increased abundance of acetaminophen-cysteine conjugate], in Liver (PMID 29739258)
- Fomepizole inhibits the reaction [[Acetaminophen affects response to paracetamol] which results in increased abundance of acetaminophen sulfate ester], in Liver (PMID 29739258)
- [Guanabenz results in decreased response to paracetamol] which results in increased abundance of Acetaminophen metabolite, in Plasma (PMID 31524377)
- Saint John's wort extract promotes the reaction [Acetaminophen results in increased response to paracetamol], in Liver (PMID 36073954)
- Acetaminophen results in increased superoxide anion generation, in Hepatocytes, Cells, Cultured (PMID 31809757)
- PDK4 protein affects the reaction [Acetaminophen results in increased superoxide anion generation], in Hepatocytes, Cells, Cultured (PMID 31809757)
- 3-(4-chlorophenyl)-3-(2-(dimethylamino)ethyl)isochroman-1-one inhibits the reaction [SB 657510 inhibits the reaction [Acetaminophen results in decreased superoxide dismutase activity]], in Liver (PMID 26176337)
- Acetaminophen results in decreased superoxide dismutase activity, in Liver (PMID 26176337, 26772156, 26969520)
- Acetylcysteine inhibits the reaction [Acetaminophen results in decreased superoxide dismutase activity], in Liver (PMID 30423402, 37458150)
- allyl methyl disulfide inhibits the reaction [Acetaminophen results in decreased superoxide dismutase activity], in Liver (PMID 26969520)
- celastrol inhibits the reaction [Acetaminophen results in decreased superoxide dismutase activity], in Liver (PMID 28435131)
- [coomassie Brilliant Blue co-treated with celastrol] inhibits the reaction [Acetaminophen results in decreased superoxide dismutase activity], in Liver (PMID 28435131)
- Curcumin inhibits the reaction [Acetaminophen results in decreased superoxide dismutase activity], in Liver (PMID 30423402)
- Curcumin metabolite inhibits the reaction [Acetaminophen results in decreased superoxide dismutase activity], in Liver (PMID 30423402)
- Farnesol inhibits the reaction [Acetaminophen results in decreased superoxide dismutase activity], in Liver (PMID 37458150)
- hyperoside inhibits the reaction [Acetaminophen results in decreased superoxide dismutase activity], in Liver (PMID 26772156)
- Irbesartan inhibits the reaction [Acetaminophen results in decreased superoxide dismutase activity], in Liver (PMID 31967706)
- Plant Extracts inhibits the reaction [Acetaminophen results in decreased superoxide dismutase activity], in Liver (PMID 32677766)
- SB 657510 inhibits the reaction [Acetaminophen results in decreased superoxide dismutase activity], in Liver (PMID 26176337)
- tetrahydrocurcumin inhibits the reaction [Acetaminophen results in decreased superoxide dismutase activity], in Liver (PMID 30423402)
- Acetaminophen affects testosterone biosynthetic process, in Serum (PMID 39032760)
- [Acetaminophen affects testosterone biosynthetic process] which results in decreased abundance of Testosterone, in Serum (PMID 39032760)
- Acetaminophen results in increased toxin biosynthetic process, in Kidney (PMID 35243748)
- [Acetaminophen results in increased toxin biosynthetic process] which results in increased chemical synthesis of N-acetyl-4-benzoquinoneimine, in Kidney (PMID 35243748)
- Acetaminophen affects triglyceride metabolic process (PMID 39889813)
- [Acetaminophen affects triglyceride metabolic process] which results in increased abundance of Triglycerides (PMID 39889813)
- SLC22A12 protein affects the reaction [[Acetaminophen affects triglyceride metabolic process] which results in increased abundance of Triglycerides] (PMID 39889813)
- Acetaminophen results in increased tumor necrosis factor production, in Plasma (PMID 22319198)
- cobra venom factor inhibits the reaction [Acetaminophen results in increased tumor necrosis factor production], in Plasma (PMID 22319198)
- [SRT1720 co-treated with Acetaminophen] affects ubiquinol-cytochrome-c reductase activity, in Liver, Mitochondria (PMID 28827156)
- Acetaminophen affects ubiquinone biosynthetic process, in Liver (PMID 33271250)
- [Acetaminophen affects ubiquinone biosynthetic process] which results in decreased abundance of coenzyme Q10, in Liver (PMID 33271250)
- Acetaminophen affects urate metabolic process, in Serum (PMID 39889813)
- [Acetaminophen affects urate metabolic process] which results in increased abundance of Uric Acid, in Serum (PMID 39889813)
- Acetaminophen results in decreased urate metabolic process, in Blood (PMID 30099449)
- [Acetaminophen results in decreased urate metabolic process] which results in increased abundance of Urea, in Blood (PMID 30099449)
- Rotenone inhibits the reaction [Acetaminophen results in decreased urate metabolic process], in Blood (PMID 30099449)
- Rotenone inhibits the reaction [[Acetaminophen results in decreased urate metabolic process] which results in increased abundance of Urea], in Blood (PMID 30099449)
- SLC22A12 protein affects the reaction [[Acetaminophen affects urate metabolic process] which results in increased abundance of Uric Acid], in Serum (PMID 39889813)
- Acetaminophen results in increased vacuole organization, in Liver, Hepatocytes (PMID 30273691)
- Acetaminophen results in increased vacuole organization, in Hepatocytes (PMID 34219507)
- sodium boranocarbonate inhibits the reaction [Acetaminophen results in increased vacuole organization], in Liver, Hepatocytes (PMID 30273691)
- Acetaminophen affects vasculature development, in Placenta (PMID 39032760)
- [Resveratrol results in decreased xenobiotic metabolic process] which results in decreased metabolism of Acetaminophen, in Microsomes, Liver (PMID 25956474)
- [[Resveratrol results in decreased xenobiotic metabolic process] which results in decreased metabolism of Acetaminophen] which results in decreased abundance of N-acetyl-4-benzoquinoneimine, in Microsomes, Liver (PMID 25956474)
- [tanshinone results in increased xenobiotic metabolic process] which results in increased abundance of Acetaminophen, in Kidney (PMID 35243748)
